Irf9 (MGI:MGI:107587)
GO-CAM causal activity model. Organism: Mus musculus.

Annotated activities:
- Irf9 acts causally upstream of or within type I interferon production [mutant phenotype: PMID 15800576]